Reaction: aldehydo-D-glucose + phosphate = alpha-D-glucose 1-phosphate + H2O
Mass and charge balanced.

The same reaction in each source database:
- ModelSEED: H2O + Glucose-1-phosphate = Phosphate + D-Glucose

Names: alpha-D-glucose-1-phosphate phosphohydrolase; GLUCOSE-1-PHOSPHAT-RXN.c; glucose-1-phosphatase; GLUCOSE-1-PHOSPHAT-RXN.p
EC numbers: 3.1.3.10 (glucose-1-phosphatase)
Source identifiers: ModelSEED rxn19811, ModelSEED rxn19812
MetaNetX MNXR175474
